1,3-dihydro-1-(1-((4-(6-phenyl-1H-imidazo(4,5-g)quinoxalin-7-yl)phenyl)methyl)-4-piperidinyl)-2H-benzimidazol-2-one
Bos taurus, Comparative Toxicogenomics Database, MeSH C532657

Effects on cell and tissue processes:
- 1,3-dihydro-1-(1-((4-(6-phenyl-1H-imidazo(4,5-g)quinoxalin-7-yl)phenyl)methyl)-4-piperidinyl)-2H-benzimidazol-2-one inhibits the reaction [INS protein promotes the reaction [[mono-(2-ethylhexyl)phthalate results in increased glucose import] which results in increased uptake of Deoxyglucose]], in 3T3-L1 Cells, Adipocytes (PMID 31009676)
- 1,3-dihydro-1-(1-((4-(6-phenyl-1H-imidazo(4,5-g)quinoxalin-7-yl)phenyl)methyl)-4-piperidinyl)-2H-benzimidazol-2-one inhibits the reaction [INS protein results in increased glucose import], in 3T3-L1 Cells, Adipocytes (PMID 31009676)
- 1,3-dihydro-1-(1-((4-(6-phenyl-1H-imidazo(4,5-g)quinoxalin-7-yl)phenyl)methyl)-4-piperidinyl)-2H-benzimidazol-2-one inhibits the reaction [[INS protein results in increased glucose import] which results in increased import of Deoxyglucose], in 3T3-L1 Cells, Adipocytes (PMID 31009676)
- 1,3-dihydro-1-(1-((4-(6-phenyl-1H-imidazo(4,5-g)quinoxalin-7-yl)phenyl)methyl)-4-piperidinyl)-2H-benzimidazol-2-one inhibits the reaction [mono-(2-ethylhexyl)phthalate promotes the reaction [INS protein results in increased glucose import]], in 3T3-L1 Cells, Adipocytes (PMID 31009676)
